Receptor: Slamf7
Organism: Mus musculus
Protein name: SLAM family member 7

Ligands in cell-cell communication lists:
Slamf7 (SLAM family member 7): listed by ConnectomeDB2025; inferred from the human pair; PMID 31358854